Possible Homo sapiens genes, matched automatically to the figure's text: CLOCK, MYD88, TLR4, NR3C1, ATF2, RELA, EGR1, CREB1, BCL6, YBX1, SP3, MYC, PGR, RXRA, IRF1, IRF7, FLI1, CCL2, CXCL10, STAT1, STAT2, NFIC, IFNAR1, IFNAR2
Possible Mus musculus genes, matched automatically to the figure's text: Clock, Myd88, Nr3c1, Rela, Egr1, Creb1, Bcl6, Ybx1, Sp3, Myc, Pgr, Rxra, Irf1, Irf7, Fli1, Ccl2, Cxcl10, Stat1, Stat2, Nfic, Ifnar1, Ifnar2

Caption: LPS stimulation activates toll-like receptor 4 (TLR4), initiating two major signaling pathways: 1) the MYD88-dependent pathway and 2) the TRIF-dependent pathway. The MYD88-dependent pathway leads to activation of the transcription factors (TFs) AP-1 (ATF-2/c-Jun) and NF-κB (p50/RelA), which induce expression of proinflammatory cytokines such as TNF-α, IL-1α, and IL-6, as well as IFN-β. Concurrently, the TRIF-dependent pathway phosphorylates IRF3/7, which forms a complex with NF-κB and AP-1, termed the IFN-β enhanceosome, to drive IFN-β production. IFN-β binds to its receptor (IFNAR1/IFNAR2), activating JAK/STAT signaling and inducing downstream ISGs such as CCL2, CXCL10, and IRF1. DHA combined with DEX suppresses the expression of inflammatory cytokines (TNF-α, IL-1α, IL-6) and IFN-β, as well as downstream genes regulated by STAT1/2, by inhibiting key IFN-β enhanceosome components. Symbols: →, increase activity; ┤, suppress activity. Created with BioRender.com
Paper: Omega-3 Fatty Acid Synergy with Glucocorticoid in Lupus Macrophages: Targeting Pathogenic Pathways to Reduce Steroid Dependence. Lauren K. Heine, et al. bioRxiv. 2025 Jun 17;16(NA). PMC12262502, F12
Pathway figure: Hypothetical interplay between LPS-induced signaling pathways and the modulatory effects of DHA+DEX on type I IFN-regulated and proinflammatory gene expression
